RHEA:15929: methylenediurea deaminase

Enzyme classification: EC 3.5.1.141, methylenediurea deaminase
Equation: methylenediurea + 2 H2O + 2 H(+) = urea + formaldehyde + 2 NH4(+) + CO2
Left side:
- methylenediurea: CHEBI:10790; formula C3H8N4O2, charge 0; SMILES NC(=O)NCNC(N)=O
- 2 x H2O [water]: CHEBI:15377; formula H2O, charge 0; SMILES O
- 2 x H(+) [hydron]: CHEBI:15378; formula H, charge 1; SMILES [H+]
Right side:
- urea: CHEBI:16199; formula CH4N2O, charge 0; SMILES NC(N)=O
- formaldehyde: CHEBI:16842; formula CH2O, charge 0; SMILES C=O
- CO2 [carbon dioxide]: CHEBI:16526; formula CO2, charge 0; SMILES O=C=O
- 2 x NH4(+) [ammonium]: CHEBI:28938; formula H4N, charge 1; SMILES [NH4+]
Reaction SMILES (left to right): NC(=O)NCNC(N)=O.[H]O[H].[H]O[H].[H+].[H+]>>NC(N)=O.[H]C([H])=O.[H][N+]([H])([H])[H].[H][N+]([H])([H])[H].O=C=O
Status: approved, chemically balanced.
Gene Ontology function: GO:0047424 methylenediurea deaminase activity
Cross-references: MetaCyc 3.5.3.21-RXN; KEGG R13629
Comment: Multi-step reaction: RHEA:22240 + RHEA:11704 + RHEA:13901 + RHEA:87283 Published in: Jahns, T., Schepp, R., Kaltwasser, H. Purification and characterisation of an enzyme from a strain of Ochrobactrum anthroπ that degrades condensation products of urea and formaldehyde (ureaform). Can. J. Microbiol. 43 (1997) 1111–1117. DOI: 10.1139/m97-159 Koivunen, M.E., Morisseau, C., Newman, J.W., Horwath, W.R. and Hammock, B.D. Purification and characterization of a methylene urea-hydrolyzing enzyme from Rhizobium radiobacter (Agrobacterium tumefaciens). Soil Biol. Biochem. 35 (2003) 1433–1442. DOI: 10.1016/S0038-0717(03)00237-2
